A human disease entry

Genes
  ACVR1 (activin A receptor type 1)

Pathways
  TGF-beta signaling pathway (hsa04350)

Networks
  TGFB signaling (nt06507)

Drugs
  Palovarotene

This disease is Fibrodysplasia ossificans progressiva.
KEGG disease H00430
Category: Musculoskeletal disease

Fibrodysplasia ossificans progressiva (FOP) is a very rare disorder that leads to progressive ossification of muscle tissue and connective tissue. This process becomes noticeable in early childhood. Affected individuals harbor missense mutations in the ACVR1A gene that brings about constitutive activation of BMP type I receptor. FOP can be inherited in an autosomal dominant pattern.

Classification
  Human diseases in ICD-11 classification > 15 Diseases of the musculoskeletal system or connective tissue > Soft tissue disorders > Disorders of muscles > FB31  Calcification or ossification of muscle
  Pathway-based classification of diseases > Signal transduction > nt06507  TGFB signaling

Cross-references
  ICD-11: FB31.1
  MeSH: D009221
  OMIM: 135100

References
  Kaplan FS et al. Fibrodysplasia ossificans progressiva. Best Pract Res Clin Rheumatol 22:191-205 (2008) doi:10.1016/j.berh.2007.11.007
  Shore EM and Kaplan FS. Insights from a rare genetic disorder of extra-skeletal bone formation, fibrodysplasia ossificans progressiva (FOP). Bone 43:427-33 (2008) doi:10.1016/j.bone.2008.05.013
  Shore EM et al. A recurrent mutation in the BMP type I receptor ACVR1 causes inherited and sporadic fibrodysplasia ossificans progressiva. Nat Genet 38:525-7 (2006) PMID:16642017 [ACVR1]
